Schematic overview of NO-promoted CSC-like phenotypes through stabilization of Oct4 cellular level by dissociating it from the Cav-1:Oct4 degradation complex
Nitric oxide promotes cancer cell dedifferentiation by disrupting an Oct4:caveolin-1 complex: A new regulatory mechanism for cancer stem cell formation. Arnatchai Maiuthed, et al. J Biol Chem. 2018 Aug 31;293(35):13534-13552. PMC6120192, F9

Schematic overview of NO-promoted CSC-like phenotypes through stabilization of Oct4 cellular level by dissociating it from the Cav-1:Oct4 degradation complex. A, in the absence of NO, Cav-1 binds to Oct4 and enhances its degradation through the ubiquitin–proteasome pathway. The reduction of cellular Oct4 level by Cav-1 leads to a decrease in stemness-related gene expression, which diminishes CSC-like phenotypes. B, in the presence of NO, NO promotes phosphorylation of Cav-1 (tyrosine 14) through the activation of Akt signaling. Because Cav-1 is phosphorylated, Oct4 is dissociated from the Cav-1 complex. The liberated Oct4 accumulates in the nucleus and enhances the expression of stemness-related genes, which promote CSC-like phenotypes.
